CERS4 (Homo sapiens): relations recorded in HumanCyc
These relations were computed from reaction records, so a cited paper may support only one of the underlying steps.

CERS4 catalyses a step that follows the step catalysed by KDSR [PMID 12912983, 15328338, 16100120, 16793762, 18165233, 20502986 and 8 more]; TECR [PMID 12482854, 12912983].
CERS4 catalyses a step that precedes the step catalysed by AACS [PMID 7061490, 12623130, 12912983, 16100120, 16793762, 18165233 and 10 more]; ABHD14B [PMID 12912983, 31478652]; ACAA1 [PMID 6766863, 11330072, 12912983]; ACAA2 [PMID 12912983, 18371312]; ACAT1 [PMID 5725512, 12912983, 17371050]; ACAT2 [PMID 12912983, 15733928]; ACLY [PMID 1371749, 12912983, 16100120, 16793762, 18165233, 20502986 and 14 more]; ACSBG1 [PMID 10954726, 12912983, 12975357, 16100120, 16371355, 16793762 and 9 more]; ACSBG2 [PMID 10954726, 12912983, 12975357, 16100120, 16371355, 16793762 and 9 more]; ACSF3 [PMID 12912983, 21846720]; ACSL1 [PMID 10548543, 12912983, 16100120, 16793762, 17379924, 17681178 and 9 more]; ACSL3 [PMID 10548543, 11889465, 12525535, 12912983, 16100120, 16793762 and 13 more]; ACSL6 [PMID 10548543, 12912983, 15655248, 16100120, 16793762, 17379924 and 10 more]; ACSM1 [PMID 10434065, 11470804, 12912983]; ACSM3 [PMID 12912983]; ACSM4 [PMID 12912983]; ACSM5 [PMID 12912983]; ACSM6 [PMID 12912983]; ACSS1 [PMID 12912983]; ACSS2 [PMID 10843999, 12912983, 16100120, 16793762, 18165233, 20502986 and 7 more]; ACSS3 [PMID 12912983]; ALDH1B1 [PMID 12912983]; ALDH3A1 [PMID 12912983]; ALDH3B1 [PMID 12912983]; ALDH3B2 [PMID 12912983].
CERS4 catalyses a step that precedes the step catalysed by ALDH6A1 [PMID 1527093, 10947204, 12912983]; BCKDHA [PMID 2365818, 3718468, 9621512, 12912983]; BCKDHB [PMID 2365818, 3718468, 9621512, 12912983]; CPT1A [PMID 9691089, 12912983]; CPT1B [PMID 9344464, 12912983]; CPT1C [PMID 12912983]; CPT2 [PMID 1528846, 12912983]; DBT [PMID 2365818, 3718468, 9621512, 12912983]; DHTKD1 [PMID 12912983, 23141293]; DLD [PMID 2365818, 3718468, 9621512, 12912983]; HADHB [PMID 7639525, 12912983]; SCP2 [PMID 10706581, 12912983]; SLC27A2 [PMID 10198260, 10479480, 10749848, 11980911, 12912983, 16100120 and 12 more]; SLC27A4 [PMID 12912983, 15653672]; SLC27A5 [PMID 10479480, 10749848, 11980911, 12912983, 16100120, 16793762 and 9 more].
CERS4 controls consumption of icosanoyl-CoA(4-) [PMID 12912983]; sphinganine(1+) [PMID 12912983]; stearoyl-CoA(4-) [PMID 12912983].
CERS4 controls production of N-eicosanoylsphinganine [PMID 12912983]; N-octodecanoylsphinganine [PMID 12912983]; coenzyme A(4-) [PMID 12912983, 16100120, 16793762, 18165233, 20502986, 20919646 and 6 more].